# mmu-miR-17-5p

Organism: Mus musculus
Source: miRTarBase
Content: experimentally tested microRNA to target interactions; genes are those of the organism named

Repressed targets with strong evidence (27):
- Bcl2l11 (BCL2 like 11): Immunofluorescence, Immunohistochemistry, In situ hybridization, Luciferase reporter assay, Western blot (site GUGCCAGUCUCCCCG-ACUG-GAGCACUUUA, GUGCACAGCCUGGUGGAGGAGCACUUUC); PMID 21546576
- Bmpr2 (bone morphogenetic protein receptor type 2): qRT-PCR, Luciferase reporter assay, Western blot; PMID 25209090
- Dnmt3a (DNA methyltransferase 3A): Luciferase reporter assay (site TCACCTGGGCCATGTGCTCGCACTTTG, TTTTCT-CAT---GGGCACTTT); PMID 26990662
- Egln1 (egl-9 family hypoxia-inducible factor 1): Luciferase reporter assay, Western blot; PMID 27919930
- Fgf10 (fibroblast growth factor 10): ChIP-seq, Immunofluorescence, In situ hybridization, Luciferase reporter assay, qRT-PCR (site AGCAUUUACUGGAAAGCACUUGG, AGCAUUUACUGGAAAGACACUGG); PMID 24068957
- Foxp1 (forkhead box P1): Reporter assay; PMID 21248104
- Hbp1 (high mobility group box transcription factor 1): Luciferase reporter assay, qRT-PCR, Western blot; PMID 23056458
- Mapk14 (mitogen-activated protein kinase 14): immunoblot, immunocytochemistry, Luciferase reporter assay, qRT-PCR, Reporter assay;Western blot;qRT-PCR;Other (site UUCUGAAUUUUGAGCACUUUG); immunoblot, immunocytochemistry, Luciferase reporter assay, qRT-PCR, Sequencing, Reporter assay;Western blot;qRT-PCR;Other; PMID 19559694, 19536157
- Mcl1 (myeloid cell leukemia sequence 1): Luciferase reporter assay (site ucuucggacuucagagcacuuua, ucuucggacuucagauguaguug); PMID 26513648
- Osr1 (odd-skipped related transcription factor 1): ChIP-seq, Immunofluorescence, In situ hybridization, Luciferase reporter assay, qRT-PCR (site GUUGUAUUGCGACUGGCACUUUC, GUUGUAUUGCGACUGGGAAUUCC); PMID 24068957
- Piwil2 (piwi-like RNA-mediated gene silencing 2): Luciferase reporter assay; PMID 26990662
- Pten (phosphatase and tensin homolog): Western blot;qRT-PCR; PMID 20008935
- Rbl2 (RB transcriptional corepressor like 2): Luciferase reporter assay, qRT-PCR, Western blot, Reporter assay; Immunofluorescence, Luciferase reporter assay, Microarray, Reporter assay; PMID 18287052, 17765889
- Shox2 (SHOX homeobox 2): ChIP-seq, Immunofluorescence, In situ hybridization, Luciferase reporter assay, qRT-PCR (site CUUUUUCUGCGAAGUUCACUUUA, CUUUUUCUGCGAAGUUGAAUUCA); Luciferase reporter assay, immunofluorescence; PMID 24068957, 24927531
- Smad5 (SMAD family member 5): Luciferase reporter assay, qRT-PCR, Western blot (site UUAAUCUUUUAUUUUGCACUUUU, UUAAUCUUUUAUUUUCGUGAAAU); PMID 27426726
- Sqstm1 (sequestosome 1): FACS, Luciferase reporter assay, qRT-PCR, Western blot (site AGCACUUU, AGCGGUUU); PMID 21628417
- Stat3 (signal transducer and activator of transcription 3): qRT-PCR, Luciferase reporter assay, Western blot (site CTATCTTTGGGCAATCTGGGCACTTTTT, GCTGGGAACTCCTGGCTCTGCACTTTC); immunoblot, immunocytochemistry, Luciferase reporter assay, qRT-PCR, Reporter assay;Western blot;qRT-PCR;Other (site GCUAUCUUUGGGCAAUCUGGGCACUUU); PMID 19073166, 19559694
- Tbx3 (T-box 3): ChIP-seq, Immunofluorescence, In situ hybridization, Luciferase reporter assay, qRT-PCR (site CUUUUAACUGUAUAUGCAAUA, CUUUUAACUGUAUAGAAUUCA); Luciferase reporter assay, immunofluorescence; PMID 24068957, 24927531
- Tceal1 (transcription elongation factor A (SII)-like 1): Luciferase reporter assay, qRT-PCR, Western blot (site CCUCAGACCUGAAUAGCACUUUG); qRT-PCR, Western blot (site ccucagaccugaauagcacuuug); PMID 25101050, 27600805
- Tcf7l2 (transcription factor 7 like 2, T cell specific, HMG box): Luciferase reporter assay, qRT-PCR, Western blot; PMID 28102847
- Tgfbr2 (transforming growth factor, beta receptor II): Luciferase reporter assay, Western blotting, qRT-PCR, Immunohistochemistry (IHC) (site CAGCCAAUAACGUUUGCACUUUA); PMID 38904199
- Timp1 (tissue inhibitor of metalloproteinase 1): In situ hybridization, Luciferase reporter assay, qRT-PCR, Western blot (site GACUACCAGAGCCGUCACUUUGC); PMID 23825222
- Timp2 (tissue inhibitor of metalloproteinase 2): In situ hybridization, Luciferase reporter assay, qRT-PCR, Western blot (site GAUGCAUUAGACUUUGCACUUUUU); HITS-CLIP, In situ hybridization, Luciferase reporter assay, qRT-PCR, Western blot (site ACUUUUAAAAAAAAAAAAA); PMID 23825222, 23142080
- Trp53inp1 (transformation related protein 53 inducible nuclear protein 1): Luciferase reporter assay, qRT-PCR, Western blot (site UUCACAAUAUCCUUAGCCACUUUG, AGAAUGAACAGCACAGCACUUUG); PMID 24076654
- Ulk1 (unc-51 like kinase 1): Luciferase reporter assay (site UGUAAGUCACCGGAGCACUUUA, UGUAAGUCACCGGAGTACGUUA); PMID 26384021
- Vegfa (vascular endothelial growth factor A): Immunoprecipitaion, Luciferase reporter assay, qRT-PCR (site GAGACUCUUCGAGGAGCACUUUG, GAGACUCUUCGAGGACUCGAGCC); PMID 23863481
- Zfpm2 (zinc finger protein, multitype 2): Luciferase reporter assay, qRT-PCR, Western blot (site AAUCAGGCUCCAAUUGCACUUUA); PMID 22267003

Weak evidence from HITS-CLIP, PMID 21258322 (3):
Fam227a, Il10rb, Ubxn2a

Weak evidence from HITS-CLIP, PMID 23142080 (8):
Morf4l1, Ptp4a2, Mef2c, Larp1, Ago4, Fgfr1op2, Mctp2, Cd28

Weak evidence from HITS-CLIP, PMID 23597149 (2):
Ppp1r3b, Pcdh10

Weak evidence from HITS-CLIP, PMID 25083871 (7):
- St8sia3 (ST8 alpha-N-acetyl-neuraminide alpha-2,8-sialyltransferase 3)
- Id1 (inhibitor of DNA binding 1, HLH protein)
- Kdm2a (lysine (K)-specific demethylase 2A)
- Nedd4l (neural precursor cell expressed, developmentally down-regulated gene 4-like)
- Zbtb41 (zinc finger and BTB domain containing 41)
- Neurl1b (neuralized E3 ubiquitin protein ligase 1B)
- Pdp2 (pyruvate dehydrogenase phosphatase catalytic subunit 2)
